Kinetic measurements of one enzymatic reaction
Saccharomyces cerevisiae: Transferases for other substituted phosphate groups (EC 2.7.8), CPT1 (P17898), EPT1 (P22140). Source: sn-1,2-diacylglycerol choline- and ethanolaminephosphotransferases in Saccharomyces cerevisiae. Mixed micellar analysis of the CPT1 and EPT1 gene products (PMID 1847919).
  forward direction; cofactor Dioleoylphosphatidylcholine, Mg2+; rate law Michaelis-Menten; pH 7.5, 25 °C; concentration(Dioleoylphosphatidylcholine) 0.1 mol, Km(CDP-N-methylethanolamine) 2.6e-05 M, Vmax 5e-09 mol s^-1 g^-1, concentration(Mg2+) 0.02 M, concentration(1,2-Diacyl-sn-glycerol) 0.1 mol
Saccharomyces cerevisiae: Transferases for other substituted phosphate groups (EC 2.7.8), EPT1 (P22140). Source: sn-1,2-diacylglycerol choline- and ethanolaminephosphotransferases in Saccharomyces cerevisiae. Mixed micellar analysis of the CPT1 and EPT1 gene products (PMID 1847919).
  forward direction; cofactor Mg2+, Dioleoylphosphatidylcholine; rate law Michaelis-Menten; pH 7.5, 25 °C; concentration(Mg2+) 0.02 M, concentration(1,2-Diacyl-sn-glycerol) 0.1 mol, Km(CDP-N-methylethanolamine) 2.9e-05 M, concentration(Dioleoylphosphatidylcholine) 0.1 mol, Vmax 4.5e-09 mol s^-1 g^-1

Reaction: 1,2-Diacyl-sn-glycerol + CDP-N-methylethanolamine <-> CMP + Phosphatidyl-N-methylethanolamine (SABIO-RK)